Regulated operon: yfiJK
Species: Bacillus subtilis 168
Database: DBTBS 4.1

Genes
Genes Synonyms Direction Genome position Function COG ID
yfiJ
+ 903811..905013 COG4585T
yfiK
+ 905010..905672 COG2197TK

Operon evidence: Northern blotting
Reference: Yamamoto H, et al. (1996), BSORF, Genbank D78508

Promoters

No Data

Terminator

Terminator sequence Absolute position Position from stop codon Free energy [kcal/mol] Downstream of
GAAAAGGCCTTTTACAGGCCTTTTTTTCATGCCCT
     >>>>>     <<<<<
905707..905721
35..49
-8.9
yfiK
